Relations between molecules in a Homo sapiens pathway from PathBank.
Pathway Commons derived these pairs by rule from the database's reactions. Any PMIDs belong to those reactions, and may not test the pair.

Each of ABCC8, KCND2, KCNE2, KCNH2, KCNIP2 catalyses a step that precedes the step catalysed by ATP1A1, ATP1A2, ATP1A3, ATP1A4, ATP1B1, ATP1B2, ATP1B3, FXYD2 [PMID 2430951, 2477373, 2559024, 2838329, 8798450, 8918259 and 64 more].
ALG10B catalyses a step that precedes the step catalysed by ATP1A1, ATP1A2, ATP1A3, ATP1A4, ATP1B1, ATP1B2, ATP1B3, FXYD2.
Each of ATP1A1, ATP1A2, ATP1A3, ATP1A4, ATP1B1, ATP1B2, ATP1B3, FXYD2 catalyses a step that precedes the step catalysed by CHRNA4, CHRNB2, SCN10A, SCN1B, SCN5A [PMID 1309946, 1325650, 2430951, 2477373, 2559024, 2838329 and 51 more]; SNTA1, SNTB1, SNTB2.
Each of CHRNA4, CHRNB2 catalyses a step that precedes the step catalysed by ATP1A1, ATP1A2, ATP1A3, ATP1A4, ATP1B1, ATP1B2, ATP1B3, FXYD2 [PMID 1309946, 1325650, 2430951, 2477373, 2559024, 2838329 and 51 more].
Each of ABCC8, KCND2, KCNE2, KCNH2, KCNIP2 controls transport of the chemical potassium(1+) [PMID 9023774, 9230439, 9452476, 9831708, 10025409, 10219239 and 51 more].
ALG10B controls transport of the chemical potassium(1+).
Each of CACNA1A, CACNB1, GRIN1, GRIN2A, ORAI1 controls transport of the chemical calcium(2+) [PMID 1309948, 2457808, 2844759, 5961668, 6218823, 8107964 and 49 more].
Each of CACNA1C, CACNA2D2 controls transport of the chemical calcium(2+) [PMID 1309948, 2457808, 2844759, 5961668, 6218823, 7641683 and 63 more].
Each of CACNA1G, CACNA1H, GRIN3A, KCNQ2, KCNQ3, KCNQ4, KCNQ5 controls transport of the chemical calcium(2+).
Each of CHRNA4, CHRNB2 controls transport of the chemical sodium(1+) [PMID 1309946, 1325650, 7720699, 8626462, 8987816, 9037075 and 38 more]; potassium(1+); calcium(2+) [PMID 1309948, 2457808, 2844759, 5961668, 6218823, 8107964 and 49 more].
Each of SCN10A, SCN1B, SCN5A controls transport of the chemical sodium(1+) [PMID 1309946, 1325650, 7720699, 8626462, 8987816, 9037075 and 38 more].
Each of SNTA1, SNTB1, SNTB2 controls transport of the chemical sodium(1+).
Found in complexes with one another: ATP1A1, ATP1A2, ATP1A3, ATP1A4, ATP1B1, ATP1B2, ATP1B3, FXYD2 [PMID 14681455, 18075585, 19542013, 21228272, 25772291, 35803952 and 1 more].
Found in complexes with one another: CACNA1A, CACNA2D2, CACNB1.
Found in complexes with one another: GRIN1, GRIN2A, GRIN3A [PMID 14681455, 18184566, 19793963, 22246434, 24386575, 25556790 and 1 more].
Found in complexes with one another: CHRNA4, CHRNB2 [PMID 12202488].
Found in complexes with one another: KCND2, KCNIP2 [PMID 11747815, 14681455].
Found in complexes with one another: SCN10A, SCN1B.

Genes (36): ABCC8, ALG10B, ATP1A1, ATP1A2, ATP1A3, ATP1A4, ATP1B1, ATP1B2, ATP1B3, CACNA1A, CACNA1C, CACNA1G, CACNA1H, CACNA2D2, CACNB1, CHRNA4, CHRNB2, FXYD2, GRIN1, GRIN2A, GRIN3A, KCND2, KCNE2, KCNH2, KCNIP2, KCNQ2, KCNQ3, KCNQ4, KCNQ5, ORAI1, SCN10A, SCN1B, SCN5A, SNTA1, SNTB1, SNTB2
Small molecules (3): calcium(2+); potassium(1+); sodium(1+)

Pathway: Chloroprocaine Action Pathway